Organism: Geobacillus thermodenitrificans (strain NG80-2)

Sub-pathway: AMP from IMP
Step 1 of 2: Adenylosuccinate synthetase, gene purA (GTNG_3416), UniProt A4ITU9, EC 6.3.4.4
  IMP + L-aspartate + GTP = N(6)-(1,2-dicarboxyethyl)-AMP + GDP + phosphate + 2 H(+) [RHEA:15753]
  Cofactors: Mg(2+)
  Location: Cytoplasm
  Evidence for the pathway: by sequence model

Pathway: AMP biosynthesis via de novo pathway (purine metabolism) in Geobacillus thermodenitrificans (strain NG80-2).
